Curated chemical-gene interactions, Comparative Toxicogenomics Database
Organism: Strongylocentrotus purpuratus

The compound affects the localization of:
- NODAL (PMID 21337468)

Compound: nickel chloride (MeSH C022838)
